The High Density Lipoprotein Delivery System (HDL-DS) Family (TC 2.B.132)

Transporter Classification Database family. Class 2: Electrochemical Potential-driven Transporters; subclass 2.B: Nonribosomally synthesized porters.

The High Density Lipoprotein Delivery System (HDL-DS) Family Studies of 'pre β' high density lipoprotein (HDL) and reconstituted rat HDL (rHDL) have contributed to our understanding of the Reverse Cholesterol Transport pathway. The relative ease with which discoidal rHDL can be generated in vitro has led to novel applications including a) infusion of rHDL into patients to promote regression of atherosclerosis; b) use of rHDL as a miniature membrane for integration of transmembrane proteins in a native-like conformation and c) incorporation of hydrophobic bioactive molecules into rHDL, creating a delivery device. The review by Fox et al., 2021 (Fox et al. 2021is focused on bioactive agent containing rHDL. The broad array of hydrophobic bioactive molecules successfully incorporated into these particles is discussed, as well as the use of natural lipids and synthetic lipid analogs to confer distinctive binding activity.